Reaction: NADH (MNXM10) + (2E)-geranial (MNXM1368412) + H(+) (MNXM1) = (1S,2S,4R)-isodihydrocarveol (MNXM4907) + NAD(+) (MNXM8)
Mass and charge balanced.

The same reaction in each source database:
- ModelSEED: NAD + (1S,2S,4R)-Iso-dihydrocarveol = NADH + H+ + Geranial

Names: alcohol dehydrogenase [NAD(P)+]; ALCOHOL-DEHYDROGENASE-NADP+-RXN.c.metaexp.CPD-10029_GERANIAL_NAD_NADH; alcohol dehydrogenase [NAD(P)]; alcohol:NAD(P)+ oxidoreductase; aldehyde reductase (NADPH/NADH); retinal reductase; alcohol dehydrogenase [NAD(P)(+)]
EC numbers: 1.1.1.71 (alcohol dehydrogenase [NAD(P)(+)])
Source identifiers: ModelSEED rxn35781
MetaNetX MNXR181117
